Pathway: hydrogen sulfide biosynthesis
Organism: Nitrobacter hamburgensis (strain DSM 10229 / NCIMB 13809 / X14)

Class: Sulfur metabolism

Sub-pathway: hydrogen sulfide from sulfite (NADPH route)
Step 1 of 1: Sulfite reductase [NADPH] hemoprotein beta-component, gene cysI (Nham_0683), UniProt Q1QQC7, EC 1.8.1.2
  hydrogen sulfide + 3 NADP(+) + 3 H2O = sulfite + 3 NADPH + 4 H(+) [RHEA:13801]
  Cofactors: siroheme, [4Fe-4S] cluster
  Evidence for the pathway: by sequence model
